2 campesine B + reduced [NADPH--hemoprotein reductase] + O2 = campesine F + oxidized [NADPH--hemoprotein reductase] + 2 H2O + H(+)
Rhea reaction RHEA:82835

Left side:
- 2 x campesine B [campesine B(1+)]: CHEBI:232510; formula C17H26N3, charge 1; SMILES CC(C)[C@H]1CN[C@@H](Cc2c[nH]c3ccccc23)C[NH+]1C
- reduced [NADPH--hemoprotein reductase]: GENERIC:11964; reactive part FMNH2 (CHEBI:57618)
- O2 [dioxygen]: CHEBI:15379; formula O2, charge 0; SMILES O=O
Right side:
- campesine F [campesine F(2+)]: CHEBI:232514; formula C34H50N6, charge 2; SMILES CC(C)[C@H]1CN2C(C[NH+]1C)CC13c4ccccc4N[C@@H]1N1C[C@H](C(C)C)[NH+](C)C[C@@H]1CC31c3ccccc3N[C@H]21
- oxidized [NADPH--hemoprotein reductase]: GENERIC:11965; reactive part FMN (CHEBI:58210)
- H(+) [hydron]: CHEBI:15378; formula H, charge 1; SMILES [H+]
- 2 x H2O [water]: CHEBI:15377; formula H2O, charge 0; SMILES O
Reaction SMILES (left to right): CC(C)[C@H]1CN[C@@H](CC2=CNC3=CC=CC=C23)C[NH+]1C.CC(C)[C@H]1CN[C@@H](CC2=CNC3=CC=CC=C23)C[NH+]1C.CC1=C(C)C=C2C(=C1)NC1=C(NC(=O)NC1=O)N2C[C@H](O)[C@H](O)[C@H](O)COP(=O)([O-])[O-].O=O>>CC(C)[C@H]1CN2C(C[NH+]1C)CC13C4=CC=CC=C4N[C@@H]1N1C[C@H](C(C)C)[NH+](C)C[C@@H]1CC31C3=CC=CC=C3N[C@H]21.CC1=C(C)C=C2C(=C1)/N=C1/C(=O)[N-]C(=O)N=C1N2C[C@H](O)[C@H](O)[C@H](O)COP(=O)([O-])[O-].[H]O[H].[H]O[H].[H+]
Status: approved, chemically balanced.

Enzymes curated in Swiss-Prot (1 proteins, 1 organisms):
- Aspergillus campestris (strain IBT 28561): cpsD, Cytochrome P450 monooxygenase cpsD (A0A2I1CSG1; physiological direction left-to-right; experimental; PMID:38527935)

Literature: PMID:38527935
